Gestrinone (USAN/INN)
KEGG drug D04317

Properties
- Formula: C21H24O2
- Exact mass: 308.1776
- Mol weight: 308.41

Efficacy
- Anti-endometriosis

Classification
- Anatomical Therapeutic Chemical (ATC) classification > G GENITO URINARY SYSTEM AND SEX HORMONES > G03 SEX HORMONES AND MODULATORS OF THE GENITAL SYSTEM > G03X OTHER SEX HORMONES AND MODULATORS OF THE GENITAL SYSTEM > G03XA Antigonadotropins and similar agents > G03XA02 Gestrinone

Comment
- Progestin
- ATC code: G03XA02

Cross-references
- CAS: 16320-04-0
- PubChem: 47206244
- LigandBox: D04317
- NIKKAJI: J16.136E
